Biotransformation pathways of main flavonols in humans
Dietary Phenolic Compounds: Their Health Benefits and Association with the Gut Microbiota. Yoko Matsumura, et al. Antioxidants (Basel). 2023 Apr;12(4). PMC10135282, F5

Biotransformation pathways of main flavonols in humans. Quoted from [45].
